Curated chemical-gene interactions, Comparative Toxicogenomics Database
Organism: Mus musculus

The compound results in increased expression of protein:
- Aass, Abcd3, Abhd14b, Acaa1a, Acaa2, Acadl, Acadm, Acads, Acadvl, Acat1, Acat2, Aco1, Aco2, Acox1, Acsl1, Acsm1, ADH1C, Adk, Agxt2, Ahcy, Ak3, AKR1C4, Alad, Alb, Aldh1a1, Aldh1b1, Aldh1l1, Aldh2, Aldh3a2, Aldh4a1, Aldh7a1, Aldh8a1, Aldh9a1, Aldob, Anxa6, Apoa1, Arg1, Asl, Ass1, Atp5f1a, Atp5f1b, Atp5f1d, Atp5me, Atp5mf, Atp5pd, Atp5po, Bdh1, Bhmt, Bphl, Ca3, Cad, Canx, Cat, Cct3, Ces1g, Ces1f, CES3, Cisd1, Cox7a2, Crot, Cth, Cyb5a, Cyp2d26, Cyp2e1, CYP2F1, CYP3A5, Cyp4a14, Dbt, Decr1, Decr2, Dhrs4, Dlat, Dlst, Dmgdh, Dpys, Ech1, Echs1, Eci1, Ehhadh, Eno1, Ephx2, Esd, Etfa, Etfb, Etfdh, Fabp1, Fah, Fbp1, Gatd3a, Gcat, Glo1, Glud1, Glul, Gnmt, Got1, Got2, Gpt, Gpx1, Gsta3, Gsta4, Gstm5, Gstt1, Gstt3, Gstz1, Hadh, Hadha, Hadhb, Hal, Hbb, Hibadh, Hint2, Hmgcs2, Hpd, Hsd17b10, Hsp90ab1, Hspa8, Hspa9, Hspd1, Hspe1, Inmt, Ivd, Kyat3, Lap3, Mccc2, Mdh1, Mgst1, Msra, Mthfd1, Nadk2, Ndufab1, Oat, Otc, Pah, Pbld1, Pcca, Pdia3, Pecr, Pgam1, Pgk1, Pgm1, Pnpo, Por, Prdx1, Prdx5, Prdx6, Psap, Qdpr, Reep6, Rgn, Rida (PMID 31404369)
- Rplp2, Rps24, Rps28, Rps3a1, Sardh, Scp2, Sec14l2, Selenbp1, Slc25a3, Slc25a5, Slc27a5, Sord, Sult1a1, Sult2a1, Tpm3, Tst, Ttc36, Txn1, Ubc, Ugt1a1, UGT2B28, Uox, Uqcrc1, Uqcrc2, UQCRHL, Vcp, Ywhab, Ywhae, Ywhag, Ywhaz (PMID 31404369)
- Gclc, Hmox1 (PMID 17628625)

The compound results in increased activity of protein:
- Casp3, Nfe2l2 (PMID 17628625)

The compound results in decreased secretion of protein:
- Alb (PMID 31404369)

The compound results in increased cleavage of protein:
- Gclc (PMID 17628625)

The compound affects the localization of protein:
- Nfe2l2 (PMID 17628625)

Interactions in context:
- [the compound results in increased activity of CASP3 protein] which results in increased cleavage of GCLC protein (PMID 17628625)
- aspartyl-glutamyl-valyl-aspartal inhibits the reaction [the compound results in increased cleavage of GCLC protein] (PMID 17628625)
- Cycloheximide inhibits the reaction [the compound results in increased expression of GCLC protein] (PMID 17628625)

Effects on cell and tissue processes:
- the compound results in increased positive regulation of organ growth, in Kidney (PMID 31404369)
- the compound results in increased positive regulation of organ growth, in Heart (PMID 31404369)
- the compound results in increased positive regulation of organ growth, in Spleen (PMID 31404369)
- the compound results in increased positive regulation of organ growth, in Brain (PMID 31404369)
- the compound results in increased positive regulation of organ growth, in Adrenal Glands (PMID 31404369)
- the compound affects regulation of organ growth, in Liver (PMID 31404369)

Compound: diphenylarsinic acid (MeSH C493087)
